UMP biosynthesis via de novo pathway in Burkholderia orbicola (strain MC0-3)

Class: Pyrimidine metabolism

Sub-pathway: (S)-dihydroorotate from bicarbonate
Step 2 of 3: Aspartate carbamoyltransferase catalytic subunit, gene pyrB (Bcenmc03_0838), UniProt B1JWP2, EC 2.1.3.2
  carbamoyl phosphate + L-aspartate = N-carbamoyl-L-aspartate + phosphate + H(+) [RHEA:20013]
  Function: Catalyzes the condensation of carbamoyl phosphate and aspartate to form carbamoyl aspartate and inorganic phosphate, the committed step in the de novo pyrimidine nucleotide biosynthesis pathway.
  Evidence for the pathway: by sequence model
